MNXR182836: TrnRxn_cpd30721

Reaction: 2-(4-Iodophenyl)-3-(4-nitrophenyl)-5-phenyl-2H-tetrazolium (MNXM471546) [side 1] = 2-(4-Iodophenyl)-3-(4-nitrophenyl)-5-phenyl-2H-tetrazolium (MNXM471546) [side 2]
Mass and charge balanced. Transport between compartments.
Compounds:
- 2-(4-Iodophenyl)-3-(4-nitrophenyl)-5-phenyl-2H-tetrazolium (MNXM471546; seedM:cpd30721)

The same reaction in each source database:
- ModelSEED rxn39233 (TrnRxn_cpd30721): 2-(4-Iodophenyl)-3-(4-nitrophenyl)-5-phenyl-2H-tetrazolium [inside] = 2-(4-Iodophenyl)-3-(4-nitrophenyl)-5-phenyl-2H-tetrazolium [outside]
